YDL022C-A (SGD:S000028537)
Organism: Saccharomyces cerevisiae S288C
Type: Gene Ontology causal activity model

Annotated activities:
- YDL022C-A has no recorded biological process [no data found: GO_REF:0000015]
- YDL022C-A has no recorded molecular function [no data found: GO_REF:0000015]
Other statements:
- YDL022C-A (located in cytosol) [high throughput direct assay: PMID 26928762]